Reaction: CDP-N-methyl-L-glucosamine = CDP-alpha-D-glucose
Not balanced or not checked.
Compounds:
- CDP-N-methyl-L-glucosamine (MNXM10900; metacycM:CPD-10137), C16H27N4O15P2, charge -1, SMILES C[NH2+][C@@H]1[C@@H](OP(=O)([O-])OP(=O)([O-])OC[C@H]2O[C@@H](N3C=CC(N)=NC3=O)[C@H](O)[C@@H]2O)O[C@@H](CO)[C@H](O)[C@H]1O
- CDP-alpha-D-glucose (MNXM731662; chebi:137927), C15H23N3O16P2, charge -2, SMILES NC1=NC(=O)N([C@@H]2O[C@H](COP(=O)([O-])OP(=O)([O-])O[C@H]3O[C@H](CO)[C@@H](O)[C@H](O)[C@H]3O)[C@@H](O)[C@H]2O)C=C1

The same reaction in each source database:
- MetaCyc: CDP-alpha-D-glucose => CDP-N-methyl-L-glucosamine
- ModelSEED: CDP-glucose = CDP-N-methyl-L-glucosamine

Names: RXN-9469.c

Source identifiers: MetaCyc RXN-9469, ModelSEED rxn25592
MetaNetX MNXR122836
